Caption: Ingenuity Pathway Maps of the Fatty Acid Biosynthesis gene set that was enriched in both the basal-like (A) and non-basal like residual cancers (B) and the Sonic Hedgehog Signaling gene set that was depleted in basal-like (C) as well as non-basal-like (D) residual cancers. Red = genes over-expressed in residual samples; green = genes under -expressed in residual samples; grey = genes with no statistically significant differential expression (P<.01); white = pathway member not available in data. Mixed colors represent variable association for the same gene depending on probe set (6.3.4.14=biotin carboxylase 6.4.1.2= acetyl-CoA carboxylase).
Paper: Gene expression, molecular class changes and pathway analysis after neoadjuvant systemic therapy for breast cancer. Ana M. Gonzalez-Angulo, et al. Clin Cancer Res. ;18(4):1109-1119. PMC3288822, F2
Pathway figure: Gene expression, molecular class changes and pathway analysis after neoadjuvant systemic therapy for breast cancer
